siomycin biosynthetic gene cluster from Streptomyces sioyaensis (MIBiG BGC0000655)

Organism: Streptomyces sioyaensis (NCBI taxon 67364)
Biosynthetic class: terpene
Locus: FJ436355.1
Annotation: completeness unknown, quality questionable, entry retired (Duplicate of BGC0000611).

Compounds
- siomycin: C71H81N19O18S5, 1647.4611 Da; SMILES C/C=C/1\C2=NC(CS2)C(=O)NC(C3=NC(=CS3)C(=O)NC4C(OC(=O)C5=NC6=C(C=CC(C6O)NC(C(=O)NC(=C)C(=O)NC(=C)C(=O)NC(C(=O)NC7(CC(C8=CSC4=N8)N=C(C7)C9=NC(=CS9)C(=O)NC(=C)C(=O)NC(=C)C(=O)N)C2=NC(=CS2)C(=O)NC(C(=O)N1)C(C)O)C)C(C)C)C(=C5)C(C)O)C)C(C)(C(C)O)O; bioactivity: antibacterial; database ids pubchem:16130279

Genes, in cluster order
- sio1 (ACN80632.1; 391 aa, - strand): Sio1
- sio2 (ACN80633.1; 395 aa, + strand): Sio2. predicted role: biosynthetic, additional
- sio3 (ACN80634.1; 814 aa, + strand): Sio3
- sio4 (ACN80635.1; 262 aa, + strand): Sio4. predicted role: transport
- sio5 (ACN80636.1; 866 aa, + strand): Sio5. predicted role: transport
- sio6 (ACN80637.1; 308 aa, + strand): Sio6. predicted role: biosynthetic; domains phytoene_synt
- sioA (ACN80638.1; 353 aa, - strand): SioA. predicted role: biosynthetic, additional; domain order Aminotran_1_2
- sioB (ACN80639.1; 274 aa, - strand): SioB. predicted role: biosynthetic, additional; domain order Thioesterase
- sioC (ACN80640.1; 619 aa, - strand): SioC. predicted role: biosynthetic, additional; domains Asn_synthase, GATase_7
- sioD (ACN80641.1; 135 aa, - strand): SioD. predicted role: biosynthetic; domains PF07366
- sioE (ACN80642.1; 410 aa, - strand): SioE. predicted role: biosynthetic, additional; domains Acyl-CoA_dh_N, Acyl-CoA_dh_1
- sioF (ACN80643.1; 294 aa, - strand): SioF
- sioG (ACN80644.1; 184 aa, - strand): SioG
- sioH (ACN80645.1; 61 aa, + strand): SioH. predicted role: biosynthetic; domains thiostrepton
- sioI (ACN80646.1; 261 aa, + strand): SioI. predicted role: biosynthetic, additional; domains Abhydrolase_6
- sioJ (ACN80647.1; 882 aa, + strand): SioJ. predicted role: biosynthetic; domains Lant_dehydr_N
- sioK (ACN80648.1; 334 aa, + strand): SioK. predicted role: biosynthetic; domains Lant_dehydr_C
- sioL (ACN80649.1; 370 aa, + strand): SioL. predicted role: biosynthetic; domains Lant_dehydr_C
- sioM (ACN80650.1; 554 aa, + strand): SioM. predicted role: biosynthetic; domains PF00881
- sioN (ACN80651.1; 570 aa, + strand): SioN
- sioO (ACN80652.1; 647 aa, + strand): SioO. predicted role: biosynthetic; domains YcaO
- sioP (ACN80653.1; 449 aa, + strand): SioP. predicted role: biosynthetic, additional
- sioQ (ACN80654.1; 433 aa, + strand): SioQ. predicted role: biosynthetic, additional; domain order AMP-binding
- sioR (ACN80655.1; 410 aa, + strand): SioR. predicted role: biosynthetic, additional; domains p450
- sioS (ACN80656.1; 868 aa, + strand): SioS. predicted role: biosynthetic; domains Lant_dehydr_N
- sioT (ACN80657.1; 591 aa, + strand): SioT. predicted role: biosynthetic; domains PF04055
- sioU (ACN80658.1; 255 aa, + strand): SioU. predicted role: biosynthetic, additional; domain order PKS_KR

References: PMID 19246004

See also: BGC0000611